Organism: Methylorubrum extorquens (strain PA1) (Methylobacterium extorquens)

Member: Glycerol-3-phosphate acyltransferase, gene plsY (Mext_3314), UniProt A9W739, EC 2.3.1.275
  an acyl phosphate + sn-glycerol 3-phosphate = a 1-acyl-sn-glycero-3-phosphate + phosphate [RHEA:34075]
  Location: Cell inner membrane; Multi-pass membrane protein
  Evidence for the pathway: by sequence model

Pathway: phospholipid metabolism (lipid metabolism) in Methylorubrum extorquens (strain PA1) (Methylobacterium extorquens).
